Complex: LSM2-8 complex
Organism: Saccharomyces cerevisiae S288C
Complex Portal accession: CPX-44
Assembly: Heteroheptamer

The hetero-heptameric complex of seven Lsm proteins (Lsm2-8) affects the processing of small stable RNAs (including tRNAs, rRNAs) and pre-mRNAs in the nucleus. The complex is part of the U6 snRNA, where it binds to the U6 RNA and contributes to stabilizing the U6 snRNA and chaperoning it through the splicing process. The Lsm2-8 complex is thought to pre-exist in the cell and bind to U6 as a complex.

Gene Ontology: mRNA splicing, via spliceosome (GO:0000398); tRNA processing (GO:0008033); U6 snRNP (GO:0005688); RNA binding (GO:0003723); rRNA processing (GO:0006364); nucleus (GO:0005634)

Components:
1. LSM2 (LSM complex subunit LSM2, UniProt P38203), 1 copy
2. LSM4 (LSM complex subunit LSM4, UniProt P40070), 1 copy
3. LSM5 (LSM complex subunit LSM5, UniProt P40089), 1 copy
4. LSM8 (LSM2-LSM8 complex subunit LSM8, UniProt P47093), 1 copy
5. LSM7 (LSM complex subunit LSM7, UniProt P53905), 1 copy
6. LSM3 (LSM complex subunit LSM3, UniProt P57743), 1 copy
7. LSM6 (LSM complex subunit LSM6, UniProt Q06406), 1 copy

PDB structures: 4M78, 4M7A, 4M7D, 4M77
Evidence: physical interaction evidence used in manual assertion (ECO:0000353)
References: PMID 10369684, PMID 23392247